Organisms with evidence: Aquipseudomonas alcaligenes, Methanocaldococcus jannaschii, Leptospira interrogans serovar Lai str. 56601
Source: MetaCyc

Reaction steps:
1. 2,5-xylenol + oxygen + NADH + H+ => 5-(hydroxymethyl)-2-methylphenol + NAD+ + H2O (EC 1.14.13.M67)
   enzyme: 2,5-xylenol methylhydroxylase, gene not recorded (protein xylenol methylhydroxylase subunit); cofactors: NADH; inhibited by hydrogen cyanide
2. 5-(hydroxymethyl)-2-methylphenol + NAD+ => 3-hydroxy-4-methylbenzaldehyde + H+ + NADH (EC 1.1.1.90)
   enzyme: 5-(hydroxymethyl)-2-methylphenol dehydrogenase, gene not recorded (protein benzyl alcohol dehydrogenase); inhibited by p-chloromercuribenzoate
3. 3-hydroxy-4-methylbenzaldehyde + NADP+ + H2O => 3-hydroxy-4-methyl-benzoate + NADPH + 2 H+ (EC 1.2.1.7)
   enzyme: 3-hydroxy-4-methylbenzaldehyde dehydrogenase, gene not recorded
4. 3-hydroxy-4-methyl-benzoate + oxygen + NADH + H+ => 4-methylgentisate + H2O + NAD+ (EC 1.14.13.24)
   enzyme: 3-hydroxy-4-methylbenzoate 6-hydroxylase [Pseudomonas alcaligenes], encoded by xlnD (Q9F131); cofactors: FAD
5. 4-methylgentisate + oxygen => (2E)-3-methyl-4,6-dioxohept-2-enedioate + H+ (EC 1.13.11.4)
   enzyme: 4-methylgentisate 1,2-dioxygenase [Pseudomonas alcaligenes], encoded by xlnE (Q9S3U6); activated by Fe2+; inhibited by Cu2+
   enzyme: 4-methylgentisate 1,2-dioxygenase [Pseudomonas alcaligenes], encoded by hbzE (Q0QFQ2)
6. (2E)-3-methyl-4,6-dioxohept-2-enedioate + H2O => citraconate + pyruvate + H+ (EC 3.7.1.23)
   enzyme: (2E)-3-methyl-4,6-dioxohept-2-enedioate hydrolase [Pseudomonas alcaligenes], encoded by hbzF (Q0QFQ3)
7. 3,5-xylenol + oxygen + NADH + H+ => 3-(hydroxymethyl)-5-methylphenol + NAD+ + H2O (EC 1.14.13.M67)
   enzyme: 3,5-xylenol methylhydroxylase, gene not recorded (protein xylenol methylhydroxylase subunit); cofactors: NADH; inhibited by hydrogen cyanide
8. 3-(hydroxymethyl)-5-methylphenol + NAD+ => 3-hydroxy-5-methylbenzaldehyde + H+ + NADH (EC 1.1.1.90)
   enzyme: 3-(hydroxymethyl)-5-methylphenol dehydrogenase, gene not recorded (protein benzyl alcohol dehydrogenase); inhibited by p-chloromercuribenzoate
9. 3-hydroxy-5-methylbenzaldehyde + NADP+ + H2O => 3-hydroxy-5-methyl-benzoate + NADPH + 2 H+ (EC 1.2.1.7)
   enzyme: 3-hydroxy-5-methylbenzaldehyde dehydrogenase, gene not recorded
10. 3-hydroxy-5-methyl-benzoate + oxygen + NADH + H+ => 3-methylgentisate + H2O + NAD+ (EC 1.14.13.24)
   enzyme: 3-hydroxy-5-methylbenzoate 6-hydroxylase [Pseudomonas alcaligenes], encoded by xlnD (Q9F131); cofactors: FAD
11. 3-methylgentisate + oxygen => (2E)-2-methyl-4,6-dioxohept-2-enedioate + H+ (EC 1.13.11.4)
   enzyme: 3-methylgentisate 1,2-dioxygenase [Pseudomonas alcaligenes], encoded by xlnE (Q9S3U6); activated by Fe2+; inhibited by Cu2+
   enzyme: 3-methylgentisate 1,2-dioxygenase [Pseudomonas alcaligenes], encoded by hbzE (Q0QFQ2)
12. (2E)-2-methyl-4,6-dioxohept-2-enedioate + H2O => citraconate + pyruvate + H+ (EC 3.7.1.23)
   enzyme: (2E)-2-methyl-4,6-dioxohept-2-enedioate hydrolase [Pseudomonas alcaligenes], encoded by hbzF (Q0QFQ3)
13. citraconate + H2O <=> (R)-citramalate (EC 4.2.1.35)
   enzyme: (R)-2-methylmalate hydro-lyase (2-methylmaleate-forming) [Methanocaldococcus jannaschii], encoded by leuC (MJ0499) + leuD (MJ1277)
   enzyme: (R)-2-methylmalate hydro-lyase (2-methylmaleate-forming) [Leptospira interrogans], encoded by leuC (LA_2095) + leuD (LA_2096)
   follows step 6

Genes (6): xlnD, xlnE, hbzE, hbzF, leuC, leuD

The pathway described above is: 2,5-xylenol and 3,5-xylenol degradation

Identifier: PWY-7698
Pathway class: Aromatic Compound Degradation
Expected taxonomic range: Pseudomonadota
Key reactions: 2,5-xylenol methylhydroxylase; 3,5-xylenol methylhydroxylase
